GMP biosynthesis via salvage pathway in Actinobacillus pleuropneumoniae serotype 5b (strain L20)

Class: Purine metabolism

Sub-pathway: GMP from guanine
Step 1 of 1: Xanthine-guanine phosphoribosyltransferase, gene gpt (APL_0255), UniProt A3MYX7, EC 2.4.2.-, 2.4.2.22
  guanine + 5-phospho-alpha-D-ribose 1-diphosphate => GMP + diphosphate [RHEA:25424]
  xanthine + 5-phospho-alpha-D-ribose 1-diphosphate => XMP + diphosphate [RHEA:10800]
  hypoxanthine + 5-phospho-alpha-D-ribose 1-diphosphate => IMP + diphosphate [RHEA:17973]
  Cofactors: Mg(2+)
  Location: Cell inner membrane; Peripheral membrane protein
  Function: Purine salvage pathway enzyme that catalyzes the transfer of the ribosyl-5-phosphate group from 5-phospho-alpha-D-ribose 1-diphosphate (PRPP) to the N9 position of the 6-oxopurines guanine and xanthine to form the corresponding ribonucleotides GMP (guanosine 5'-monophosphate) and XMP (xanthosine 5'-monophosphate), with the release of PPi. To a lesser extent, also acts on hypoxanthine.
  Evidence for the pathway: by sequence model
